Source: MiMeDB, the Microbial Metabolites Database

Reactions (main precursor => main product):
PC(10:0/10:0) => CL(10:0/10:0/25:1(9Z)/27:1(11Z)); enzyme: Tafazzin; found in 1 microbe, among them Saccharomyces cerevisiae; source PathBank
PC(10:0/10:0) => CL(10:0/10:0/25:1(9Z)/27:1(9Z)); enzyme: Tafazzin; found in 1 microbe; source PathBank
PC(10:0/10:0) => CL(10:0/10:0/26:0/26:1(11Z)); enzyme: Tafazzin; found in 1 microbe; source PathBank
PC(10:0/10:0) => CL(10:0/10:0/26:0/26:1(9Z)); enzyme: Tafazzin; found in 1 microbe; source PathBank
1-MLCL(0:0/12:0/12:0/24:0) => CL(10:0/12:0/12:0/24:0); enzyme: Tafazzin; found in 1 microbe; source PathBank
1-MLCL(0:0/12:0/12:0/26:0) => CL(10:0/12:0/12:0/26:0); enzyme: Tafazzin; found in 1 microbe; source PathBank
PC(10:0/10:0) => CL(10:0/12:0/12:0/26:1(11Z)); enzyme: Tafazzin; found in 1 microbe; source PathBank
PC(10:0/10:0) => CL(10:0/12:0/12:0/26:1(9Z)); enzyme: Tafazzin; found in 1 microbe; source PathBank
1-MLCL(0:0/12:0/12:0/28:0) => CL(10:0/12:0/12:0/28:0); enzyme: Tafazzin; found in 1 microbe; source PathBank
PC(10:0/10:0) => CL(10:0/12:0/12:0/28:1(11Z)); enzyme: Tafazzin; found in 1 microbe; source PathBank
PC(10:0/10:0) => CL(10:0/12:0/12:0/28:1(9Z)); enzyme: Tafazzin; found in 1 microbe, among them Saccharomyces cerevisiae; source PathBank
1-MLCL(0:0/12:0/12:0/30:0) => CL(10:0/12:0/12:0/30:0); enzyme: Tafazzin; found in 1 microbe, among them Saccharomyces cerevisiae; source PathBank
1-MLCL(0:0/12:0/14:0/22:0) => CL(10:0/12:0/14:0/22:0); enzyme: Tafazzin; found in 1 microbe; source PathBank
1-MLCL(0:0/12:0/14:0/24:0) => CL(10:0/12:0/14:0/24:0); enzyme: Tafazzin; found in 1 microbe; source PathBank
PC(10:0/10:0) => CL(10:0/12:0/14:0/24:1(11Z)); enzyme: Tafazzin; found in 1 microbe; source PathBank
PC(10:0/10:0) => CL(10:0/12:0/14:0/24:1(9Z)); enzyme: Tafazzin; found in 1 microbe; source PathBank
1-MLCL(0:0/12:0/14:0/26:0) => CL(10:0/12:0/14:0/26:0); enzyme: Tafazzin; found in 1 microbe; source PathBank
PC(10:0/10:0) => CL(10:0/12:0/14:0/26:1(11Z)); enzyme: Tafazzin; found in 1 microbe; source PathBank
PC(10:0/10:0) => CL(10:0/12:0/14:0/26:1(9Z)); enzyme: Tafazzin; found in 1 microbe; source PathBank
1-MLCL(0:0/12:0/14:0/28:0) => CL(10:0/12:0/14:0/28:0); enzyme: Tafazzin; found in 1 microbe; source PathBank
PC(10:0/10:0) => CL(10:0/12:0/14:0/28:1(11Z)); enzyme: Tafazzin; found in 1 microbe; source PathBank
PC(10:0/10:0) => CL(10:0/12:0/14:0/28:1(9Z)); enzyme: Tafazzin; found in 1 microbe; source PathBank
1-MLCL(0:0/12:0/14:0/30:0) => CL(10:0/12:0/14:0/30:0); enzyme: Tafazzin; found in 1 microbe; source PathBank
PC(10:0/10:0) => CL(10:0/12:0/14:1(11Z)/24:0); enzyme: Tafazzin; found in 1 microbe; source PathBank
PC(10:0/10:0) => CL(10:0/12:0/14:1(11Z)/24:1(11Z)); enzyme: Tafazzin; found in 1 microbe; source PathBank
PC(10:0/10:0) => CL(10:0/12:0/14:1(11Z)/24:1(9Z)); enzyme: Tafazzin; found in 1 microbe; source PathBank
PC(10:0/10:0) => CL(10:0/12:0/14:1(11Z)/26:0); enzyme: Tafazzin; found in 1 microbe; source PathBank
PC(10:0/10:0) => CL(10:0/12:0/14:1(11Z)/26:1(11Z)); enzyme: Tafazzin; found in 1 microbe, among them Saccharomyces cerevisiae; source PathBank
PC(10:0/10:0) => CL(10:0/12:0/14:1(11Z)/26:1(9Z)); enzyme: Tafazzin; found in 1 microbe; source PathBank
PC(10:0/10:0) => CL(10:0/12:0/14:1(11Z)/28:0); enzyme: Tafazzin; found in 1 microbe; source PathBank
PC(10:0/10:0) => CL(10:0/12:0/14:1(11Z)/28:1(11Z)); enzyme: Tafazzin; found in 1 microbe; source PathBank
PC(10:0/10:0) => CL(10:0/12:0/14:1(11Z)/28:1(9Z)); enzyme: Tafazzin; found in 1 microbe; source PathBank
PC(10:0/10:0) => CL(10:0/12:0/14:1(11Z)/30:0); enzyme: Tafazzin; found in 1 microbe; source PathBank
PC(10:0/10:0) => CL(10:0/12:0/14:1(9Z)/24:0); enzyme: Tafazzin; found in 1 microbe; source PathBank
PC(10:0/10:0) => CL(10:0/12:0/14:1(9Z)/24:1(11Z)); enzyme: Tafazzin; found in 1 microbe; source PathBank
PC(10:0/10:0) => CL(10:0/12:0/14:1(9Z)/24:1(9Z)); enzyme: Tafazzin; found in 1 microbe; source PathBank
PC(10:0/10:0) => CL(10:0/12:0/14:1(9Z)/26:0); enzyme: Tafazzin; found in 1 microbe; source PathBank
PC(10:0/10:0) => CL(10:0/12:0/14:1(9Z)/26:1(11Z)); enzyme: Tafazzin; found in 1 microbe; source PathBank
PC(10:0/10:0) => CL(10:0/12:0/14:1(9Z)/26:1(9Z)); enzyme: Tafazzin; found in 1 microbe; source PathBank
PC(10:0/10:0) => CL(10:0/12:0/14:1(9Z)/28:0); enzyme: Tafazzin; found in 1 microbe, among them Saccharomyces cerevisiae; source PathBank
PC(10:0/10:0) => CL(10:0/12:0/14:1(9Z)/28:1(11Z)); enzyme: Tafazzin; found in 1 microbe; source PathBank
PC(10:0/10:0) => CL(10:0/12:0/14:1(9Z)/28:1(9Z)); enzyme: Tafazzin; found in 1 microbe; source PathBank
PC(10:0/10:0) => CL(10:0/12:0/14:1(9Z)/30:0); enzyme: Tafazzin; found in 1 microbe; source PathBank
PC(10:0/10:0) => CL(10:0/12:0/15:0/23:1(11Z)); enzyme: Tafazzin; found in 1 microbe; source PathBank
PC(10:0/10:0) => CL(10:0/12:0/15:0/23:1(9Z)); enzyme: Tafazzin; found in 1 microbe; source PathBank
1-MLCL(0:0/12:0/15:0/25:0) => CL(10:0/12:0/15:0/25:0); enzyme: Tafazzin; found in 1 microbe; source PathBank
PC(10:0/10:0) => CL(10:0/12:0/15:0/25:1(11Z)); enzyme: Tafazzin; found in 1 microbe; source PathBank
PC(10:0/10:0) => CL(10:0/12:0/15:0/25:1(9Z)); enzyme: Tafazzin; found in 1 microbe; source PathBank
1-MLCL(0:0/12:0/15:0/27:0) => CL(10:0/12:0/15:0/27:0); enzyme: Tafazzin; found in 1 microbe; source PathBank
PC(10:0/10:0) => CL(10:0/12:0/15:0/27:1(11Z)); enzyme: Tafazzin; found in 1 microbe; source PathBank
PC(10:0/10:0) => CL(10:0/12:0/15:0/27:1(9Z)); enzyme: Tafazzin; found in 1 microbe; source PathBank
1-MLCL(0:0/12:0/15:0/29:0) => CL(10:0/12:0/15:0/29:0); enzyme: Tafazzin; found in 1 microbe; source PathBank
PC(10:0/10:0) => CL(10:0/12:0/15:1(11Z)/23:1(11Z)); enzyme: Tafazzin; found in 1 microbe; source PathBank
PC(10:0/10:0) => CL(10:0/12:0/15:1(11Z)/23:1(9Z)); enzyme: Tafazzin; found in 1 microbe; source PathBank
PC(10:0/10:0) => CL(10:0/12:0/15:1(11Z)/25:0); enzyme: Tafazzin; found in 1 microbe; source PathBank
PC(10:0/10:0) => CL(10:0/12:0/15:1(11Z)/25:1(11Z)); enzyme: Tafazzin; found in 1 microbe; source PathBank
PC(10:0/10:0) => CL(10:0/12:0/15:1(11Z)/25:1(9Z)); enzyme: Tafazzin; found in 1 microbe; source PathBank
PC(10:0/10:0) => CL(10:0/12:0/15:1(11Z)/27:0); enzyme: Tafazzin; found in 1 microbe; source PathBank
PC(10:0/10:0) => CL(10:0/12:0/15:1(11Z)/27:1(11Z)); enzyme: Tafazzin; found in 1 microbe; source PathBank
PC(10:0/10:0) => CL(10:0/12:0/15:1(11Z)/27:1(9Z)); enzyme: Tafazzin; found in 1 microbe; source PathBank
PC(10:0/10:0) => CL(10:0/12:0/15:1(11Z)/29:0); enzyme: Tafazzin; found in 1 microbe, among them Saccharomyces cerevisiae; source PathBank
PC(10:0/10:0) => CL(10:0/12:0/15:1(9Z)/23:1(11Z)); enzyme: Tafazzin; found in 1 microbe; source PathBank
PC(10:0/10:0) => CL(10:0/12:0/15:1(9Z)/23:1(9Z)); enzyme: Tafazzin; found in 1 microbe; source PathBank
PC(10:0/10:0) => CL(10:0/12:0/15:1(9Z)/25:0); enzyme: Tafazzin; found in 1 microbe; source PathBank
PC(10:0/10:0) => CL(10:0/12:0/15:1(9Z)/25:1(11Z)); enzyme: Tafazzin; found in 1 microbe; source PathBank
PC(10:0/10:0) => CL(10:0/12:0/15:1(9Z)/25:1(9Z)); enzyme: Tafazzin; found in 1 microbe; source PathBank
PC(10:0/10:0) => CL(10:0/12:0/15:1(9Z)/27:0); enzyme: Tafazzin; found in 1 microbe; source PathBank
PC(10:0/10:0) => CL(10:0/12:0/15:1(9Z)/27:1(11Z)); enzyme: Tafazzin; found in 1 microbe; source PathBank
PC(10:0/10:0) => CL(10:0/12:0/15:1(9Z)/27:1(9Z)); enzyme: Tafazzin; found in 1 microbe; source PathBank
PC(10:0/10:0) => CL(10:0/12:0/15:1(9Z)/29:0); enzyme: Tafazzin; found in 1 microbe; source PathBank
1-MLCL(0:0/12:0/16:0/20:0) => CL(10:0/12:0/16:0/20:0); enzyme: Tafazzin; found in 1 microbe; source PathBank
1-MLCL(0:0/12:0/16:0/22:0) => CL(10:0/12:0/16:0/22:0); enzyme: Tafazzin; found in 1 microbe, among them Saccharomyces cerevisiae; source PathBank
PC(10:0/10:0) => CL(10:0/12:0/16:0/22:1(11Z)); enzyme: Tafazzin; found in 1 microbe; source PathBank
PC(10:0/10:0) => CL(10:0/12:0/16:0/22:1(9Z)); enzyme: Tafazzin; found in 1 microbe; source PathBank
1-MLCL(0:0/12:0/16:0/24:0) => CL(10:0/12:0/16:0/24:0); enzyme: Tafazzin; found in 1 microbe; source PathBank
PC(10:0/10:0) => CL(10:0/12:0/16:0/24:1(11Z)); enzyme: Tafazzin; found in 1 microbe; source PathBank
PC(10:0/10:0) => CL(10:0/12:0/16:0/24:1(9Z)); enzyme: Tafazzin; found in 1 microbe; source PathBank
1-MLCL(0:0/12:0/16:0/26:0) => CL(10:0/12:0/16:0/26:0); enzyme: Tafazzin; found in 1 microbe; source PathBank
PC(10:0/10:0) => CL(10:0/12:0/16:0/26:1(11Z)); enzyme: Tafazzin; found in 1 microbe; source PathBank
PC(10:0/10:0) => CL(10:0/12:0/16:0/26:1(9Z)); enzyme: Tafazzin; found in 1 microbe, among them Saccharomyces cerevisiae; source PathBank

Reaction type: not classified